Curated chemical-gene interactions, Comparative Toxicogenomics Database
Organism: Xenopus laevis

The compound results in increased expression of protein:
- AKT1, HSP90B1 (PMID 23226310)
- HMOX1 (PMID 25064141)

The compound results in increased expression of mRNA:
- HSPA5 (PMID 23226310)

Interactions in context:
- the compound results in increased expression of and affects the localization of HSPA5 protein (PMID 23226310)

Compound: withaferin A (MeSH C009684)
